Organism: Mus musculus

Ligands in cell-cell communication lists:
- Agrp (Agouti-related protein): listed by Baccin 2020, Cain 2020, CellTalkDB, ConnectomeDB2025, LIANA mouse consensus, NicheNet v1, OmniPath ligrecextra, Skelly 2018; predicted; secreted ligand; curators' verdict: not expressed; PMID 11461706
- Fgf2 (Fibroblast growth factor 2): listed by Baccin 2020, Cain 2020, CellTalkDB, ConnectomeDB2025, LIANA mouse consensus, NicheNet v1, OmniPath ligrecextra, Skelly 2018; inferred from the human pair; predicted; Cytokine; secreted ligand; curators' verdict: not expressed; PMID 8344959, 16982797
- Ptn (Pleiotrophin): listed by Baccin 2020, Cain 2020, CellChatDB v2, ConnectomeDB2025, LIANA mouse consensus, NicheNet v1, OmniPath ligrecextra, Skelly 2018; PTN signalling; secreted signaling; inferred from the human pair; predicted; stimulation; GrowthFactor; secreted ligand; curators' verdict: correct; PMID 28356350, 25620911, 8175719, 16713569, 11461706
- Mdk (Midkine): listed by Baccin 2020, Cain 2020, ConnectomeDB2025, LIANA mouse consensus, NicheNet v1, OmniPath ligrecextra, Skelly 2018; inferred from the human pair; predicted; GrowthFactor; secreted ligand; curators' verdict: correct; PMID 9089390, 16713569
- Col5a1 (Collagen alpha-1(V) chain): listed by Baccin 2020, Cain 2020, ConnectomeDB2025, LIANA mouse consensus, OmniPath ligrecextra, Skelly 2018; inferred from the human pair; stimulation; ecm ligand; curators' verdict: correct; PMID 11751872
- Col5a3: listed by Baccin 2020, Cain 2020, ConnectomeDB2025, LIANA mouse consensus, NicheNet v1, Skelly 2018; inferred from the human pair; ecm ligand; curators' verdict: correct; PMID 11751872
- Angptl4 (Angiopoietin-related protein 4): listed by CellChatDB v2, ConnectomeDB2025, LIANA mouse consensus; ANGPTL signalling; secreted signaling; PMID 29017031
- Ncan (Neurocan core protein): listed by Cain 2020, LIANA mouse consensus, Skelly 2018
- Pspn (Persephin): listed by Cain 2020, LIANA mouse consensus, Skelly 2018
- Artn (Artemin): listed by CellTalkDB, ConnectomeDB2025; inferred from the human pair; PMID 21200028
- Gdnf (Glial cell line-derived neurotrophic factor): listed by CellTalkDB, ConnectomeDB2025; inferred from the human pair; PMID 21200028
- Nrtn (Neurturin): listed by CellTalkDB, ConnectomeDB2025; inferred from the human pair; PMID 21200028
- A0A0R4IZX5: listed by OmniPath ligrecextra; PMID 32196115
- A1L3Q1: listed by OmniPath ligrecextra; PMID 32196115
- Apob (Apolipoprotein B-100): listed by NicheNet v1; predicted
- Apoe (Apolipoprotein E): listed by NicheNet v1; predicted
- Cxcl15 (C-X-C motif chemokine 15): listed by Cain 2020
- Q9JLI2: listed by OmniPath ligrecextra; stimulation; PMID 11751872
- Tnc (Tenascin): listed by NicheNet v1; predicted

Receptor: Sdc3
Protein name: Syndecan-3